Genomic instability
Key event 1896, AOP-Wiki

Level of organisation: Cellular
Component: process chromosomal instability (MP:0008866), object chromosome (GO:0005694), action increased
Upstream events: Increased, DNA damage and mutation; Increase, Hyperplasia (glandular epithelial cells of endometrium)
Downstream events: Increase, Cell Proliferation; Uterine adenocarcinoma (endometrioid adenocarcinoma Type I)
Life stages: All life stages
Sex: Female

Part of:
- Frustrated phagocytosis leads to malignant mesothelioma (AOP 409, as key event)
- Activation of uterine estrogen receptor-alfa leading to endometrial adenocarcinoma, via epigenetic modulation (AOP 503, as key event)

How it works:
Genomic instability is a condition that can lead to cancer development (Hanahan & Weinberg, 2011) and is referred to the fact that cancer cells are defective in the quality of DNA replication and the subsequent DNA partition to daughter cells during cell division. This may occur at the level of single nucleotides (leading to point mutations) or in entire chromosome (leading to chromosome aberrations and anomalies in the karyotype) (Lengauer et al., 1998; Sieber et al., 2005; Negrini et al., 2010). The preservation of the genomic stability is fundamental for cellular integrity to prevent errors from DNA replication or exposure to endogenous or exogenous genotoxins (Yao & Dai, 2014).
The genomic integrity is monitored by several surveillance mechanisms: DNA damage checkpoint, DNA repair machinery and mitotic checkpoint; a defect in the regulation of one of these mechanisms can lead to genomic instability, which may facilitate cells malignant transformation (Yao & Dai, 2014).
DNA damage checkpoint: p53 (tumor protein P53, the name derives from its apparent molecular mass) is a tumor suppressor gene that has an important role in DNA repair, cellular senescence, apoptosis and regulates cell cycle progression. It is the most frequently mutated gene in human cancers: p53 loss of function mutations are found in more than 50% of cancers (Ellenson et al., 2015; Baugh et al., 2018). P53 recognizes different forms of cellular stress, principally DNA damage, and, in response to them, p53 blocks cell proliferation, arresting cell cycle in phase G1 to inhibit the propagation of DNA damage (Levine, 1997; Brown et al., 2007; Ellenson et al., 2015]. P53 can also induce apoptosis (programmed cell death) or senescence when the damage is too severe, to avoid the possible malignant transformation (Efeyan et al., 2006; Zhang et al., 2011). P53 also responds to oncogenic stress: this occurs through the upstream p19ARF (alternative reading frame tumor suppressor) and MDM2 (mouse double minute 2 homolog) pathway. ARF is induced by elevated proliferation signals caused, for example, by the overexpression of MYC and oncogenic RAS. ARF then antagonizes MDM2 activity to block p53 function, leading to cell cycle arrest or apoptosis (Palmero et al., 1998; Zindy et al., 1998).
DNA Repair Pathway: there are different repair pathways, such as the nucleotide excision repair (NER) and the mismatch repair system (MMR). NER acts through several steps: recognition of the lesion site, incision of the damaged DNA strand, DNA synthesis and link of the uncouple flanks by ligase enzymes. Each component of the NER pathway is fundamental in the correct repair of the damaged sites (Mitchell et al., 2003). The mismatch repair system corrects the base-base mismatches caused by insertion/deletions or replication errors (Kunkel & Erie, 2005).
Mitotic Checkpoint: its function is to control the correct attachment of the spindle microtubules to all condensed chromosomes before the nuclear division during mitosis (Yao & Dai, 2014). There are multiple components that mediate the mitotic checkpoint functions during mitosis. For example, Aurora B is responsible for the phosphorylation of histone H3 serine 10 (H3S10) during mitosis (Carmena & Earnshaw, 2003): it is thought that this mechanism plays a role in super-condensation and super compaction of chromosomes during mitosis. Another protein involved is the Protein phosphatase 2A (PP2A), a serine/threonine phosphatase that dephosphorylates different substrates (Shi, 2009) and has an essential role for the maintenance of centromeric cohesion of sister chromatids before the entry in anaphase (Riedel et al., 2006; Tang et al., 2006).
Genomic instability is principally characterized by:
Microsatellite instability (MSI): microsatellites are short repetitive DNA sequences that are distributed in the entire genome. When there are DNA replication errors, these are repaired by nuclear enzymes of the DNA mismatch repair system. When one of the repair enzymes is not functioning, some replication errors are not corrected; these events may accumulate and facilitate tumor development (Esteller et al., 1999; Kanaya et al., 2005). MSI is caused by the accumulation of insertions and/or deletions in short DNA repeats or microsatellites leading to different lengths of repeat. The accumulation of these mutations affects genes with important regulatory functions, for example tumor suppressor genes (Tashiro & Katabuchi, 2014).
Chromosome instability: it consists of an increased rate of chromosomal incorrect aggregation during mitosis, resulting in an incorrect chromosome number and/or in an abnormal chromosome structure (Rao et al., 2009). Failure of the correct chromosome segregation leads to cell death or to malignant transformation (Yao & Dai, 2014). Genes that, when altered, may lead to chromosome instability include genes involved in chromosome condensation, sister-chromatid cohesion, function and centrosome/ microtubule formation and dynamics (Murray, 1995; Elledge, 1996; Paulovich et al., 1997).
Increased frequencies of base pair mutation: it has been found in hereditary cancers that the loss of function of DNA repair genes may cause increased frequency of base pair mutation. This event and MSI in hereditary DNA damage repair gene cases have indicated that the loss of genetic integrity maintenance may be a cause of genomic instability and the initiation of cancer: it has been proposed that the increased mutations in genes involved in the maintenance of genetic stability may be an early step in tumor progression (Yao & Dai, 2014).

How it is measured or detected:
Genomic instability
There are several methods to detect genetic instability in cancers: to assess instability is important to repeat measurements in the cell populations throughout the tumor development. For example:
The analysis of the karyotype of a single cell permits the identification of chromosome number abnormalities, called aneuploidy, and the identification of rearrangements in the entire genome, such as inversions and translocations (Beheshti et al., 2001; Wan & Ma, 2012). Fluorescence in situ hybridization (FISH), referred to as spectral karyotyping (SKY), is a method that has facilitated the assessment of chromosomal instability: this technique stains each chromosome with different colored fluorophore readily enabling the presence of rearrangements or modifications in chromosomes (Bayani & Squire, 2001; Wan & Ma., 2012).
PCR (polymerase chain reaction) is a multicellular approach, used to detect MSI: it amplifies known microsatellite regions, and the lengths of the PCR products (short tandem repeats) are compared in the tumoral and normal DNA to determine the state of MSI (Janavicius et al., 2010; Meyerson et al., 2010; Vilar & Gruber, 2010).
Flow cytometry is another multicellular approach that, through the measurement of cells in suspension while they are passing through a laser beam, scatter light and emit fluorescence, estimates cell ploidy measuring DNA content (that is proportional to the intensity of the fluorescence) and the stage of the cells in cell cycle. The subsequent comparison between the estimated ploidy in the G0/G1 normal and malignant cell may estimate genomic instability in cancer cells (D’Urso et al., 2010; Darzynkiewicz et al., 2017).
Accumulation of mutations
OECD (2016a) Organisation for economic co-operation and development. Test guideline 476: in vitro mammalian cell gene mutation tests using the hprt and xprt gene.
OECD (2016b) Organisation for economic co-operation and development. Test guideline 490: in vitro mammalian cell gene mutation tests using the thymidine kinase gene.
In vitro cell transformation
OECD (2016e) Organisation for economic co-operation and development. Guidance document 231 on the in vitro BHAS 42 Cell Transformation Assay.
This GD provides an in vitro procedure using the Bhas 42 CTA, which can be used for hazard identification of potential carcinogenicity of chemicals with initiating and/or promoting activity. The test method described is based upon the protocols of previous reports and that published by the EURL ECVAM.

Taxonomic applicability:
Genetic errors that increase mutation rates are quite common in cancers: they accelerate the acquisition of several mutations that are necessary for the transformation and subsequent tumor progression (Ellenson et al., 2015).

References:
Baugh, E. H., Ke, H., Levine, A. J., Bonneau, R. A., & Chan, C. S. (2018). Why are there hotspot mutations in the TP53 gene in human cancers?. Cell death and differentiation, 25(1), 154–160. https://doi.org/10.1038/cdd.2017.180
Brown, L., Boswell, S., Raj, L., & Lee, S. W. (2007). Transcriptional targets of p53 that regulate cellular proliferation. Critical reviews in eukaryotic gene expression, 17(1), 73–85. https://doi.org/10.1615/critreveukargeneexpr.v17.i1.50
Carmena, M., & Earnshaw, W. C. (2003). The cellular geography of aurora kinases. Nature reviews. Molecular cell biology, 4(11), 842–854. https://doi.org/10.1038/nrm1245
Darzynkiewicz, Z., Huang, X., & Zhao, H. (2017). Analysis of Cellular DNA Content by Flow Cytometry. Current protocols in cytometry, 82, 7.5.1–7.5.20. https://doi.org/10.1002/cpcy.28
D'Urso, V., Collodoro, A., Mattioli, E., Giordano, A., & Bagella, L. (2010). Cytometry and DNA ploidy: clinical uses and molecular perspective in gastric and lung cancer. Journal of cellular physiology, 222(3), 532–539. https://doi.org/10.1002/jcp.21991
Efeyan, A., Garcia-Cao, I., Herranz, D., Velasco-Miguel, S., & Serrano, M. (2006). Tumour biology: Policing of oncogene activity by p53. Nature, 443(7108), 159. https://doi.org/10.1038/443159a
Elledge S. J. (1996). Cell cycle checkpoints: preventing an identity crisis. Science (New York, N.Y.), 274(5293), 1664–1672. https://doi.org/10.1126/science.274.5293.1664
Ellenson L.H., Pirog E.C. In: Robbins and Cotran Pathologic Basis of Disease. 9th ed. Kumar V., Abbas A.K., Aster J.C., editors. Elsevier/Saunders; 2015. The female genital tract; pp. 280-296
Esteller, M., Catasus, L., Matias-Guiu, X., Mutter, G. L., Prat, J., Baylin, S. B., & Herman, J. G. (1999). hMLH1 promoter hypermethylation is an early event in human endometrial tumorigenesis. The American journal of pathology, 155(5), 1767–1772. https://doi.org/10.1016/S0002-9440(10)65492-2
Hanahan, D., & Weinberg, R. A. (2011). Hallmarks of cancer: the next generation. Cell, 144(5), 646–674. https://doi.org/10.1016/j.cell.2011.02.013
Kanaya, T., Kyo, S., Sakaguchi, J., Maida, Y., Nakamura, M., Takakura, M., Hashimoto, M., Mizumoto, Y., & Inoue, M. (2005). Association of mismatch repair deficiency with PTEN frameshift mutations in endometrial cancers and the precursors in a Japanese population. American journal of clinical pathology, 124(1), 89–96. https://doi.org/10.1309/PAACLG8DXDK0X2B1
Kunkel, T. A., & Erie, D. A. (2005). DNA mismatch repair. Annual review of biochemistry, 74, 681–710. https://doi.org/10.1146/annurev.biochem.74.082803.133243
Lengauer, C., Kinzler, K. W., & Vogelstein, B. (1998). Genetic instabilities in human cancers. Nature, 396(6712), 643–649. https://doi.org/10.1038/25292
Levine A. J. (1997). p53, the cellular gatekeeper for growth and division. Cell, 88(3), 323–331. https://doi.org/10.1016/s0092-8674(00)81871-1
Mitchell, J. R., Hoeijmakers, J. H., & Niedernhofer, L. J. (2003). Divide and conquer: nucleotide excision repair battles cancer and ageing. Current opinion in cell biology, 15(2), 232–240. https://doi.org/10.1016/s0955-0674(03)00018-8
Murray A. W. (1995). The genetics of cell cycle checkpoints. Current opinion in genetics & development, 5(1), 5–11. https://doi.org/10.1016/s0959-437x(95)90046-2
Negrini, S., Gorgoulis, V. G., & Halazonetis, T. D. (2010). Genomic instability--an evolving hallmark of cancer. Nature reviews. Molecular cell biology, 11(3), 220–228. https://doi.org/10.1038/nrm2858
Palmero, I., Pantoja, C., & Serrano, M. (1998). p19ARF links the tumour suppressor p53 to Ras. Nature, 395(6698), 125–126. https://doi.org/10.1038/25870
Paulovich, A. G., Toczyski, D. P., & Hartwell, L. H. (1997). When checkpoints fail. Cell, 88(3), 315–321. https://doi.org/10.1016/s0092-8674(00)81870-x
Rao, C. V., Yamada, H. Y., Yao, Y., & Dai, W. (2009). Enhanced genomic instabilities caused by deregulated microtubule dynamics and chromosome segregation: a perspective from genetic studies in mice. Carcinogenesis, 30(9), 1469–1474. https://doi.org/10.1093/carcin/bgp081
Riedel, C. G., Katis, V. L., Katou, Y., Mori, S., Itoh, T., Helmhart, W., Gálová, M., Petronczki, M., Gregan, J., Cetin, B., Mudrak, I., Ogris, E., Mechtler, K., Pelletier, L., Buchholz, F., Shirahige, K., & Nasmyth, K. (2006). Protein phosphatase 2A protects centromeric sister chromatid cohesion during meiosis I. Nature, 441(7089), 53–61. https://doi.org/10.1038/nature04664
Shi Y. (2009). Serine/threonine phosphatases: mechanism through structure. Cell, 139(3), 468–484. https://doi.org/10.1016/j.cell.2009.10.006
Sieber, O., Heinimann, K., & Tomlinson, I. (2005). Genomic stability and tumorigenesis. Seminars in cancer biology, 15(1), 61–66. https://doi.org/10.1016/j.semcancer.2004.09.005
Tang, Z., Shu, H., Qi, W., Mahmood, N. A., Mumby, M. C., & Yu, H. (2006). PP2A is required for centromeric localization of Sgo1 and proper chromosome segregation. Developmental cell, 10(5), 575–585. https://doi.org/10.1016/j.devcel.2006.03.010
Tashiro, H., Katabuchi, H. (2014). The Relationship Between Estrogen and Genes in the Molecular Pathogenesis of Endometrial Carcinoma. Curr Obstet Gynecol Rep 3, 9–17. https://doi.org/10.1007/s13669-013-0074-3
Yao, Y., & Dai, W. (2014). Genomic Instability and Cancer. Journal of carcinogenesis & mutagenesis, 5, 1000165. https://doi.org/10.4172/2157-2518.1000165
Zhang, X. P., Liu, F., & Wang, W. (2011). Two-phase dynamics of p53 in the DNA damage response. Proceedings of the National Academy of Sciences of the United States of America, 108(22), 8990–8995. https://doi.org/10.1073/pnas.1100600108
Zindy, F., Eischen, C. M., Randle, D. H., Kamijo, T., Cleveland, J. L., Sherr, C. J., & Roussel, M. F. (1998). Myc signaling via the ARF tumor suppressor regulates p53-dependent apoptosis and immortalization. Genes & development, 12(15), 2424–2433. https://doi.org/10.1101/gad.12.15.2424